Targets of SLX8
Saccharomyces cerevisiae S288C, Saccharomyces Genome Database

Regulator gene: YER116C, SUMO-targeted ubiquitin ligase complex subunit SLX8

Targets (1):
- YRA1 (YDR381W), RNA-binding protein YRA1: Western blot
